TMEM106C: pathway-derived functional interactions
Reactome functional interaction network. Organism: Homo sapiens.

- TMEM106C is acted on by [expression control] E2F1.